MNN11 (SGD:S000003719)
Organism: Saccharomyces cerevisiae S288C
Type: Gene Ontology causal activity model

Annotated activities:
- MNN11 has alpha-1,6-mannosyltransferase activity [direct assay: PMID 10635561]
- MNN11 acts in protein N-linked glycosylation [mutant phenotype: PMID 23210626]
- MNN11 acts in glycoprotein biosynthetic process [direct assay: PMID 10635561]
Other statements:
- MNN11 (located in endoplasmic reticulum) [high throughput direct assay: PMID 26928762]
- MNN11 (part of mannan polymerase complex) [physical interaction: PMID 9430634]